4-nonylphenol
Xenopus laevis, Comparative Toxicogenomics Database, MeSH C041594

4-nonylphenol results in increased expression of mRNA:
- ESR1 (PMID 16198636)
- VTGA2.L (PMID 10028703)

4-nonylphenol results in increased activity of promoter:
- VTGA2.L (PMID 19720131)

Interactions in context:
- 4-nonylphenol analog inhibits the reaction [Triiodothyronine binds to THR protein] (PMID 15590892)
- 4-nonylphenol inhibits the reaction [Triiodothyronine binds to THR protein] (PMID 15590892)
- 4-nonylphenol analog inhibits the reaction [Triiodothyronine binds to TTR protein] (PMID 15590892)
- 4-nonylphenol inhibits the reaction [Triiodothyronine binds to TTR protein] (PMID 15590892)
